anacetrapib
organism not stated, Comparative Toxicogenomics Database, MeSH C530884

Anacetrapib results in decreased activity of protein:
- CETP (PMID 20645987)
